MNXR148090: trans-4-hydroxy-L-proline:quinone oxidoreductase

Reaction: (3R,5S)-1-pyrroline-3-hydroxy-5-carboxylate (MNXM1372469) + a quinol (MNXM4100) = Quinone (MNXM1776) + trans-4-hydroxy-L-proline (MNXM736064)
Not balanced or not checked.
Compounds:
- (3R,5S)-1-pyrroline-3-hydroxy-5-carboxylate (MNXM1372469; chebi:62612), C5H6NO3, charge -1, SMILES O=C([O-])[C@@H]1C[C@@H](O)C=N1
- a quinol (MNXM4100; metacycM:Reduced-Quinones), C6H2O2*4, charge 0, SMILES [*]C1=C([*])C(O)=C([*])C([*])=C1O
- Quinone (MNXM1776; keggC:C15602)
- trans-4-hydroxy-L-proline (MNXM736064; chebi:58375), C5H9NO3, charge 0, SMILES O=C([O-])[C@@H]1C[C@@H](O)C[NH2+]1
EC numbers: 1.5.5.3 (hydroxyproline dehydrogenase)

The same reaction in each source database:
- KEGG R03295 (trans-4-hydroxy-L-proline:quinone oxidoreductase): Hydroxyproline + Quinone <=> L-1-Pyrroline-3-hydroxy-5-carboxylate + Hydroquinone
